One subsystem of OptFlux repository model iLC915, a genome-scale metabolic model of Komagataella phaffii GS115: 2 reactions and 2 genes.

- H2O_H2O + 1-(1-Alkenyl)-sn-glycero-3-phosphoethanolamine_C7H15NO6PR -> Ethanolamine phosphate_C2H8NO4P + 1-(1-Alkenyl)-sn-glycerol_C5H9O3R in the cytoplasm. Lysoplasmalogen ethanolamine phosphohydrolase, encoded by PAS_chr1-1_0480.
- O-1-Alk-1-enyl-2-acyl-sn-glycero-3-phosphoethanolamine_C8H14NO7PR2 + Choline_C5H14NO <-> Plasmenylcholine_C11H21NO7PR2 + Ethanolamine_C2H7NO in the cytoplasm. Transferring nitrogenous groups, encoded by PAS_chr1-4_0392.

Genes: PAS_chr1-1_0480, PAS_chr1-4_0392

Subsystem: Ether lipid metabolism